Col6a1, Dmd mouse PMID:20716577
GO-CAM causal activity model. Organism: Mus musculus.

Activities:
1. activity of Col6a1 [mutant phenotype: PMID 20716577]
   occurs in: gastrocnemius muscle [PMID 20716577]
   is causally upstream of or within reactive oxygen species metabolic process [mutant phenotype: PMID 20716577]
2. activity of Col6a1 [mutant phenotype: PMID 20716577]
   occurs in: diaphragm [PMID 20716577]
   is causally upstream of or within reactive oxygen species metabolic process [mutant phenotype: PMID 20716577]
3. activity of Col6a1 [mutant phenotype: PMID 20716577]
   occurs in: skeletal muscle [PMID 20716577]
   is causally upstream of or within gene expression [mutant phenotype: PMID 20716577]
4. activity of Col6a1 [mutant phenotype: PMID 20716577]
   occurs in: myofibril [PMID 20716577]
   is causally upstream of or within apoptotic process [mutant phenotype: PMID 20716577]
5. activity of Dmd [mutant phenotype: PMID 20716577]
   occurs in: gastrocnemius muscle [PMID 20716577]
   is causally upstream of or within gene expression [mutant phenotype: PMID 20716577]
6. activity of Dmd [mutant phenotype: PMID 20716577]
   occurs in: gastrocnemius muscle [PMID 20716577]
   is causally upstream of or within reactive oxygen species biosynthetic process [mutant phenotype: PMID 20716577]
7. activity of Dmd [mutant phenotype: PMID 20716577]
   occurs in: quadriceps femoris muscle [PMID 20716577]
   is causally upstream of or within reactive oxygen species biosynthetic process [mutant phenotype: PMID 20716577]
8. activity of Dmd [mutant phenotype: PMID 20716577]
   occurs in: gastrocnemius muscle [PMID 20716577]
   is causally upstream of or within muscle cell development [mutant phenotype: PMID 20716577]
9. activity of Dmd [mutant phenotype: PMID 20716577]
   occurs in: skeletal muscle [PMID 20716577]
   is causally upstream of or within inflammatory response [mutant phenotype: PMID 20716577]
10. activity of Col6a1 [mutant phenotype: PMID 20716577]
   is causally upstream of or within response to reactive oxygen species [mutant phenotype: PMID 20716577]
11. activity of Col6a1 [mutant phenotype: PMID 20716577]
   is causally upstream of or within response to xenobiotic stimulus [mutant phenotype: PMID 20716577]
12. activity of Col6a1 [mutant phenotype: PMID 20716577]
   is causally upstream of or within muscle cell development [mutant phenotype: PMID 20716577]
13. activity of Dmd [mutant phenotype: PMID 20716577]
   is causally upstream of or within apoptotic process [mutant phenotype: PMID 20716577]
14. activity of Dmd [mutant phenotype: PMID 20716577]
   is causally upstream of or within response to xenobiotic stimulus [mutant phenotype: PMID 20716577]

Gene products: Col6a1, Dmd